Perazine
Homo sapiens, Comparative Toxicogenomics Database, MeSH D010464

Interactions in context:
- CYP2C9 gene polymorphism affects the metabolism of Perazine (PMID 11026737)
- CYP2C9 protein results in decreased methylation of Perazine (PMID 11026737)
- CYP3A4 protein results in decreased methylation of Perazine (PMID 11026737)
- FMO3 protein results in increased oxidation of Perazine (PMID 11026737)
